Binding and activation of AhR lead to cardiovascular aging
Adverse outcome pathway 645, AOP-Wiki

Abstract:
This AOP aims to elucidate the key biological pathways through which polycyclic aromatic hydrocarbons (PAHs) activate the aryl hydrocarbon receptor (AhR) and promote cardiovascular aging. AhR is a ligand-dependent transcription factor that plays a central role in regulating the expression of xenobiotic metabolism and detoxification-related enzymes (such as the CYP family); simultaneously, AhR is expressed in various tissue types including vascular endothelium, and its activation is closely associated with endothelial dysfunction, inflammatory responses, and vascular remodeling processes. As exogenous pollutants, PAHs may cause multi-system damage after entering the organism. In this AOP, the binding and activation of PAHs to AhR is defined as the Molecular Initiating Event (MIE). Subsequently, AhR signaling can directly or indirectly inhibit the expression or activity of SIRT1/SIRT6, serving as Key Event 1 (KE1), and induce DNA damage responses, further leading to upregulation of p16 and p21, accompanied by aging-related changes including enhanced systemic inflammation and oxidative stress, telomere attrition, and mitochondrial dysfunction. The persistent cellular damage described above ultimately drives structural and functional remodeling of the myocardium and vasculature, manifested as increased vascular calcium deposition, elevated blood pressure, and consequently the formation of cardiovascular aging as the Adverse Outcome (AO). We have identified multiple key events in this pathway and delineated the logical relationships between key events; based on this, we have constructed this AOP to describe the molecular mechanisms by which AhR binding and activation lead to cardiovascular aging.

Events in order:
1. Molecular initiating event: Aryl hydrocarbon receptor（AhR）activation [molecular level]
2. Key event: Increase, Oxidative Stress [molecular level]
3. Key event: Impact on sirtuins-related aging signaling pathway gene expression [molecular level]
4. Key event: Increase, Inflammation [cellular level]
5. Key event: Increase, DNA damage [molecular level]
6. Key event: Increase, Myocardial and vascular structural remodeling [tissue level]
7. Key event: Increase, Mitochondrial dysfunction [cellular level]
8. Key event: Increase, Cell cycle arrest [cellular level]
9. Key event: Increase, Blood pressure [organ level]
10. Key event: Increase, Telomere attrition [molecular level]
11. Adverse outcome: Increase, Cardiovascular aging [individual level]

Causal links:
- Aryl hydrocarbon receptor（AhR）activation leads to Increase, Oxidative Stress (adjacent, evidence moderate, quantitative understanding high)
- Increase, Oxidative Stress leads to Impact on sirtuins-related aging signaling pathway gene expression (adjacent, evidence high, quantitative understanding high)
- Increase, Oxidative Stress leads to Increase, Inflammation (adjacent, evidence high, quantitative understanding high)
- Impact on sirtuins-related aging signaling pathway gene expression leads to Increase, DNA damage (adjacent, evidence high, quantitative understanding high)
- Impact on sirtuins-related aging signaling pathway gene expression leads to Increase, Myocardial and vascular structural remodeling (adjacent, evidence high, quantitative understanding high)
- Increase, DNA damage leads to Increase, Mitochondrial dysfunction (adjacent, evidence high, quantitative understanding high)
- Increase, DNA damage leads to Increase, Cell cycle arrest (adjacent, evidence high, quantitative understanding high)
- Increase, Myocardial and vascular structural remodeling leads to Increase, Cardiovascular aging (adjacent, evidence moderate, quantitative understanding moderate)
- Increase, Myocardial and vascular structural remodeling leads to Increase, Blood pressure (adjacent, evidence high, quantitative understanding high)
- Increase, Cell cycle arrest leads to Increase, Telomere attrition (adjacent, evidence high, quantitative understanding high)

Prototypical stressors: Naphthalene (CAS 91-20-3); Acenaphthene (CAS 83-32-9); Acenaphthylene (CAS 208-96-8); Fluorene (CAS 86-73-7); Phenanthrene (CAS 85-01-8); Anthracene (CAS 120-12-7); Fluoranthene (CAS 206-44-0); Pyrene (CAS 129-00-0); Chrysene (CAS 218-01-9); Benzo(b)fluoranthene (CAS 205-99-2); Benzo(k)fluoranthene (CAS 207-08-9); Benzo(a)pyrene (CAS 50-32-8); Benz(a)anthracene (CAS 56-55-3); Indeno(1,2,3-cd)pyrene (CAS 193-39-5); Dibenz(a,h)anthracene (CAS 53-70-3); Benzo(g,h,i)perylene (CAS 191-24-2)

Taxa (evidence): human (low), rat (high)
Life stages: During brain development, adulthood and aging (high)
Sex: Male (high)

Background:
Polycyclic aromatic hydrocarbons (PAHs) refer to hydrocarbon compounds containing two or more benzene rings in their molecular structure, primarily originating from incomplete combustion of organic matter(Zhang, 2017) . PAHs are widely distributed in environmental water, air, soil, and food. Dietary intake, respiration, and dermal contact are the main routes of PAH exposure, characterized by persistence, passivity, and inevitability, increasing cancer risk and causing high incidence of cardiovascular diseases. Numerous population epidemiological studies have shown that PAHs exposure are closely associated with the development of cardiovascular diseases such as hypertension, atherosclerosis, and ischemic heart disease(Curfs et al., 2004; Xu et al., 2021) . Given their widespread environmental distribution and potential toxicity, the United States Environmental Protection Agency (EPA) has listed 16 of them as priority controlled toxic organic pollutants. Therefore, it is necessary to assess the health risks of PAHs based on the AOP (Adverse Outcome Pathway) framework.

Overall assessment:
As the DNA damage effects of PAHs are widely recognized, previous research has primarily focused on the carcinogenic, teratogenic, and mutagenic effects induced by PAH-mediated DNA damage. However, DNA damage is also an important driving factor in accelerating cellular senescence, and cellular senescence is an important pathway for suppressing cellular malignant transformation; therefore, this Adverse Outcome Pathway (AOP) focuses on the association between PAH exposure and cardiovascular aging. However, current in vivo and in vitro evidence investigating PAH exposure-induced cardiovascular toxic effects remains relatively limited. Moreover, existing in vivo or in vitro studies typically focus on single or a few PAHs, and the exposure doses set are high, making it difficult to reflect the adverse effects of mixed PAHs at environmental doses on the cardiovascular system in the general population. Therefore, low-dose mixed animal exposure, cell experiments, and computer simulation studies are needed to investigate the adverse effects of mixed exposure to 16 priority-controlled PAHs on the cardiovascular system from the perspective of aging.
This AOP takes AhR activation as the initiating event; PAHs can directly activate AhR(Das et al., 2016), then directly or indirectly inhibit the expression of SIRT1/SIRT6 in the cardiovascular system, and induce DNA damage responses, further leading to upregulation of p16 and p21, accompanied by aging-related changes including enhanced systemic inflammation and oxidative stress, telomere attrition, and mitochondrial dysfunction (Bin et al., 2010; Malik and Czajka, 2013) . Experimental results can be obtained from various models, including experimental animals, mice, and cell lines. Among these, in vivo animal experiments, in vitro experiments, and computer simulation evidence can confirm the associations between the Molecular Initiating Event (MIE) and Key Event Relationships (KERs).

Domain of applicability:
In HUVEC cells, studies have found that exposure to low doses (10-100 µM) of naphthalene, fluoranthene, and fluorene can cause Ca²⁺ ion influx, promote eNOS activation, and further lead to increased NO synthesis(Li et al., 2004) . This suggests that the negative regulatory effect between PAH exposure levels and blood pressure may be closely related to PAH-promoted NO synthesis in endothelial cells. Similarly, in HUVEC cells, exposure to environmental doses of mixed 16 priority-controlled PAHs caused inflammatory responses and oxidative stress, and significantly decreased migration and tube formation capabilities(He et al., 2022).
In rat models, after B[a]P exposure, significant increases in systolic blood pressure, diastolic blood pressure, and mean arterial pressure were observed in rats, with significantly decreased maximal acetylcholine-stimulated aortic relaxation responses(Gan et al., 2012) . In mouse models, B[a]P exposure caused systemic inflammation in apolipoprotein-deficient (ApoE⁻/⁻) mice and led to atherosclerosis development; exposure to 16 priority-controlled PAHs promoted atherosclerotic plaque formation in ApoE⁻/⁻ mice by upregulating miR-155 and inhibiting SERPIND1 expression (He et al., 2021) . Additionally, in zebrafish models, exposure to Pyr, B[a]P, and B[k]P all caused cardiac developmental abnormalities (Zhang et al., 2021).
Meanwhile, combining epidemiological surveys and experimental research results, PAH exposure has significant effects on cardiovascular aging, particularly on blood pressure, atherosclerosis formation, cardiac development, and heart rate. Existing studies have found that urinary 1-OHPhe levels in the hypertension group (0.152 µg/g) were significantly higher than those in the non-hypertension group (0.128 µg/g) (Lee et al., 2020) . Another study found that for every 1 µg/mmol increase in urinary 4-OHPhe or total -OHPAHs content, the 10-year risk of atherosclerotic cardiovascular disease (ASCVD) increased by 12.63% or 11.91%, respectively (p < 0.05) (Yin et al., 2017) . Pregnancy and infancy are critical time windows for cardiac development, relatively sensitive to pollutant exposure. Maternal occupational PAH exposure during pregnancy increases the risk of congenital heart defects (CHD) in offspring, and among occupationally PAH-exposed populations, PAH metabolite levels are associated with decreased heart rate, with a dose-response relationship (Deng et al., 2022; Li et al., 2012).

Essentiality of the key events:
MIE1: AhR activation
PAHs (such as benzo[a]pyrene) enter cells as ligands and bind to AhR in the cytoplasm, triggering dissociation of AhR from the molecular chaperone complex (HSP90, XAP2, p23), nuclear translocation, and heterodimer formation with ARNT, thereby binding to XRE sequences to initiate target gene transcription. AhR activation not only initiates Phase I metabolic reactions but also lays the foundation for oxidative stress and inflammatory responses.
KE1: Oxidative stress
Oxidative stress refers to the disruption of redox balance in vivo or within cells, resulting in massive production of ROS (including superoxide anion, hydrogen peroxide, and hydroxyl radicals), while simultaneously consuming intracellular antioxidant substances (GSH, SOD, CAT), exceeding the scavenging capacity of the antioxidant defense system.
KE2: Impact on sirtuins-related aging signaling pathway gene expression
Among the sirtuins family, SIRT1 and SIRT6 are known as "longevity genes" and are NAD⁺-dependent deacetylases that play important roles in maintaining mitochondrial function and integrity, DNA damage repair, telomere maintenance, and cardiovascular homeostasis.
KE3: DNA damage
ROS and PAH active metabolites (such as BPDE) directly attack DNA, forming DNA adducts and leading to double-strand breaks or base mutations.
KE4: Cell cycle arrest
Both p16INK4a and p21Cip1 are cell cycle arrest proteins. When DNA damage occurs within cells, cell cycle checkpoints are activated, cell cycle arrest protein expression increases, causing cell cycle stagnation.
KE5: Telomere attrition
Telomeres serve as protective structures at chromosome ends; their attrition (length shortening or structural dysfunction) is caused by ROS-mediated oxidative damage and end replication problems during DNA replication.
KE6: Mitochondrial dysfunction
With increasing age, various adverse factors accumulate within mitochondria, such as mtDNA mutations and changes in mitochondrial dynamics, which can cause mitochondrial dysfunction, increased ROS generation, and further increase mitochondrial membrane permeability, thereby triggering inflammation and cell death. When mtDNAcn is abnormal, mitochondria are facing stress, which is one manifestation of mitochondrial dysfunction.
KE7: Systemic inflammation
An immune process occurring within cardiovascular tissues characterized by immune cell infiltration, inflammatory factor release, tissue damage, and repair responses.
KE8: Myocardial and vascular structural remodeling
Myocardial and vascular structural remodeling includes ventricular hypertrophy, thinning and loose structure of ventricular walls, focal vascular proliferation, and disordered arrangement of vascular smooth muscle, providing structural basis for subsequent blood pressure elevation and vascular calcification.
KE9: Blood pressure elevation
Vascular aging leads to increased vascular stiffness, disordered secretion of vasoactive substances, decreased vascular diastolic regulation capacity, and increased susceptibility to hypertension. Blood pressure elevation is manifested as sustained elevation of arterial systolic or diastolic pressure; hypertension accelerates vascular remodeling and calcification.

Weight of evidence:
Essentiality of KE | Definitional Question | High (Strong) | Moderate | Low (Weak)
| If the upstream KE is blocked, will the downstream KE and/or AO be prevented? | Direct evidence from specifically designed experimental studies indicating that at least one important KE is essential | Indirect evidence suggesting that sufficient modification of the expected modulating factor would weaken or enhance the KE | No or contradictory experimental evidence proving the essentiality of any KE
KE1: Oxidative stress | Moderate | Extracellular signaling molecules bind and activate AhR, inducing CYP1A1/1B1 expression, metabolizing PAHs, and producing large amounts of ROS.
KE2: Impact on sirtuins-related aging signaling pathway gene expression | High | The AhR/ARNT complex binds to XREs (xenobiotic response elements) in the SIRT1/SIRT6 promoter regions, inhibiting transcription.
KE3: DNA damage | High | SIRT1/SIRT6 participate in DNA repair; reduced expression of both leads to decreased repair efficiency and accumulation of DNA damage. PAHs can directly and competitively bind to DNA strand binding sites in SIRT6, limiting its ability to bind damaged DNA strands, causing decreased DNA damage response capability of SIRT6, and exacerbating DNA damage in the cardiovascular system.
KE4: Cell cycle arrest | High | DNA damage accumulation activates cell cycle checkpoints, cell cycle arrest proteins p16/p21 expression increases, causing stable cell cycle arrest.
KE5: Telomere attrition | High | DNA damage can cause telomere dysfunction, telomere binding protein TRF2 expression is inhibited, and p53 expression is activated, thereby promoting cellular senescence or apoptosis. Telomerase activity is inhibited in senescent cells. The p53/p21 and p16/pRB pathways may synergistically limit telomerase expression. ROS continuously attacks telomere DNA.
KE6: Mitochondrial dysfunction | High | DNA damage can cause mitochondrial dysfunction by inhibiting PGC-1α through p53, reducing mitochondrial biogenesis; increased ROS generation further increases mitochondrial membrane permeability, potentially causing abnormal mtDNAcn.
KE7: Systemic inflammation | Moderate | Chronic inflammation caused by oxidative stress activates pathways such as NF-κB and releases pro-inflammatory cytokines such as TNF-α, causing cardiovascular system aging.
KE8: Myocardial and vascular structural remodeling | High | Decreased SIRT1/SIRT6 expression causes cardiovascular aging and myocardial and vascular remodeling. Inflammatory factors promote myocardial and vascular structural remodeling. Environmental doses of PAHs cause ventricular hypertrophy in rats, while high concentrations of PAH exposure cause thinning of ventricular walls and structural dilation. High concentration PAH exposure causes focal arterial proliferation, disordered smooth muscle arrangement, and increased arterial calcium deposition, causing vascular structural changes.
KE9: Blood pressure elevation | High | Decreased vascular compliance leads to increased peripheral resistance. Increased arterial stiffness leads to elevated systolic pressure and increased pulse pressure difference.
AO: Cardiovascular aging | High | Cardiovascular aging caused by hypertension is usually associated with cardiovascular structural and functional abnormalities; sustained hypertension accelerates increased cardiac afterload, myocardial hypertrophy, and deterioration of vascular lesions.

Known modulating factors:
Modulating Factor (MF) | Influence or Outcome | KER(s) involved
| |

References:
[1] Bin, P., Leng, S., Cheng, J., Pan, Z.-f., Duan, H., Dai, Y., Li, H.-s., Niu, Y., Liu, Q.-j., Liu, Q.-j., Zheng, Y.-x., 2010. [Association between telomere length and occupational polycyclic aromatic hydrocarbons exposure]. Zhonghua yu fang yi xue za zhi [Chinese journal of preventive medicine] 44 6, 535-538
[2] Curfs, D.M., Lutgens, E., Gijbels, M.J., Kockx, M.M., Daemen, M.J., van Schooten, F.J., 2004. Chronic exposure to the carcinogenic compound benzo[a]pyrene induces larger and phenotypically different atherosclerotic plaques in ApoE-knockout mice. Am J Pathol 164, 101-108.10.1016/s0002-9440(10)63101-x
[3] Das, D., Panda, P., Naik, P.P., Mukhopadhyay, S., Sinha, N., Bhutia, S., 2016. Phytotherapeutic approach: a new hope for polycyclic aromatic hydrocarbons induced cellular disorders, autophagic and apoptotic cell death. Toxicology Mechanisms and Methods 27, 1-54.10.1080/15376516.2016.1268228
[4] Deng, C., Pu, J., Deng, Y., Xie, L., Yu, L., Liu, L., Guo, X., Sandin, S., Liu, H., Dai, L., 2022. Association between maternal smoke exposure and congenital heart defects from a case-control study in China. Sci Rep 12, 14973.10.1038/s41598-022-18909-y
[5] Gan, T.E., Xiao, S.P., Jiang, Y., Hu, H., Wu, Y.H., Duerksen-Hughes, P.J., Sheng, J.Z., Yang, J., 2012. Effects of Benzo(a)pyrene on the Contractile Function of the Thoracic Aorta of Sprague-dawley Rats. Biomedical and Environmental Sciences 25, 549-556.https://doi.org/10.3967/0895-3988.2012.05.008
[6] He, J., Pang, Q., Huang, C., Xie, J., Hu, J., Wang, L., Wang, C., Meng, L., Fan, R., 2022. Environmental dose of 16 priority-controlled PAHs mixture induce damages of vascular endothelial cells involved in oxidative stress and inflammation. Toxicology in Vitro 79, 105296.https://doi.org/10.1016/j.tiv.2021.105296
[7] He, X.N., Xin, J.Y., Zhan, J.L., Wu, F.K., Hou, J., Sun, Z., Wang, J., Zhang, X.L., Bai, Y.C., 2021. Polycyclic aromatic hydrocarbons induce endothelial injury through miR‐155 to promote atherosclerosis. Environmental and Molecular Mutagenesis 62, 409-421.10.1002/em.22454
[8] Lee, T.W., Kim, D.H., Ryu, J.Y., 2020. Association between urinary polycyclic aromatic hydrocarbons and hypertension in the Korean population: data from the Second Korean National Environmental Health Survey (2012-2014). Sci Rep 10, 17142.10.1038/s41598-020-74353-w
[9] Li, C.-H., Lee, C.-C., Juang, H.-A., Kang, J.-J., 2004. Activation and up-regulation of nitric oxide synthase in human umbilical vein endothelial cells by polycyclic aromatic hydrocarbons. Toxicology letters 151, 367-374.10.1016/j.toxlet.2004.03.003
[10] Li, X., Feng, Y., Deng, H., Zhang, W., Kuang, D., Deng, Q., Dai, X., Lin, D., Huang, S., Xin, L., He, Y., Huang, K., He, M., Guo, H., Zhang, X., Wu, T., 2012. The dose-response decrease in heart rate variability: any association with the metabolites of polycyclic aromatic hydrocarbons in coke oven workers? PLoS One 7, e44562.10.1371/journal.pone.0044562
[11] Malik, A.N., Czajka, A., 2013. Is mitochondrial DNA content a potential biomarker of mitochondrial dysfunction? Mitochondrion 13, 481-492
[12] Xu, C., Liu, Q., Liang, J., Weng, Z., Xu, J., Jiang, Z., Gu, A., 2021. Urinary biomarkers of polycyclic aromatic hydrocarbons and their associations with liver function in adolescents. Environmental Pollution 278, 116842.https://doi.org/10.1016/j.envpol.2021.116842
[13] Yin, W., Hou, J., Xu, T., Cheng, J., Li, P., Wang, L., Zhang, Y., Wang, X., Hu, C., Huang, C., Yu, Z., Yuan, J., 2017. Obesity mediated the association of exposure to polycyclic aromatic hydrocarbon with risk of cardiovascular events. The Science of the total environment 616-617.10.1016/j.scitotenv.2017.10.238
[14] Zhang, S., Ou, K., Huang, J., Fang, L., Wang, C., 2021. In utero exposure to mixed PAHs causes heart mass reduction in adult male mice. Ecotoxicology and environmental safety 225, 112804.10.1016/j.ecoenv.2021.112804
[15] Zhang, Z., 2017. A review of polycyclic aromatic hydrocarbons (PAHs) research progress in China based on CNKI database. AIP Conference Proceedings 1820.10.1063/1.4977385